Raffinose
Mus musculus, Comparative Toxicogenomics Database, MeSH D011887

Raffinose results in decreased expression of mRNA:
- Acaca, Fasn, Srebf1 (PMID 29458019)

Raffinose results in increased phosphorylation of protein:
- Akt1, Gsk3b, Insr (PMID 29458019)

Raffinose results in increased expression of mRNA:
- Acox1, Ppara (PMID 29458019)

Raffinose results in increased secretion of protein:
- Adipoq (PMID 29458019)

Raffinose results in increased expression of protein:
- Slc2a4 (PMID 29458019)

Interactions in context:
- Genistein inhibits the reaction [Raffinose promotes the reaction [INS1 protein results in increased uptake of Deoxyglucose]] (PMID 29458019)
- Raffinose promotes the reaction [INS1 protein results in increased uptake of Deoxyglucose] (PMID 29458019)
- Wortmannin inhibits the reaction [Raffinose promotes the reaction [INS1 protein results in increased uptake of Deoxyglucose]] (PMID 29458019)

Effects on cell and tissue processes:
- Raffinose results in decreased lipid biosynthetic process, in 3T3-L1 Cells (PMID 29458019)
- [2-chloroethyl ethyl sulfide affects metabolic process] which results in decreased abundance of Raffinose, in Plasma (PMID 34534560)
